Wnt/beta-catenin signaling in leukemia
Organism: Homo sapiens. WikiPathways WP3658.
Classified as: leukemia; altered Wnt signaling pathway

The Wnt/Beta-catenin pathway mediates the transcription of proteins important for maintenance and growth of hematopoietic stem cells. The inhibition of Wnt leads to protein degradation through Beta-Catenin activation by the Axin/APC/CK1/GSK3B protein complex. This pathway is based on figure 5 from Misaghian et al.

Proteins on this pathway have targeted assays available via the CPTAC Assay Portal.

Interactions (the order is not curated; it follows the arrows of the diagram):
1. TCF (TCF3):LEF (LEF1) complex -> (c-MYC, PPARD, cyclin-D1 (CCND1), SALL4) (transcription/translation)
2. WIF1 inhibits WNT (WNT1)
3. DKK (DKK1) inhibits LRP5
4. FLT3 leads to Frizzled (FZD6)
5. FLT3 leads to AKT (AKT1) {P}
6. Frizzled (FZD6) inhibits GSK3B {P}:APC:CK1 (CSNK1A1):AXIN (AXIN2) complex
7. GSK3B {P}:APC:CK1 (CSNK1A1):AXIN (AXIN2) complex stimulates Catenin beta-1 (CTNNB1) {P}
8. GSK3B {P}:APC:CK1 (CSNK1A1):AXIN (AXIN2) complex inhibits Junction plakoglobin (JUP):Catenin beta-1 (CTNNB1) complex
9. Catenin beta-1 (CTNNB1) {P} leads to Proteosomal Degradation
10. Junction plakoglobin (JUP):Catenin beta-1 (CTNNB1) complex leads to BCL9:PYGO (PYGO1):Junction plakoglobin (JUP):Catenin beta-1 (CTNNB1) complex
11. AKT (AKT1) {P} stimulates GSK3B {P}:APC:CK1 (CSNK1A1):AXIN (AXIN2) complex
12. AML1:RUNX1T1 complex stimulates Junction plakoglobin (JUP):Catenin beta-1 (CTNNB1) complex
13. RARA:PML complex stimulates Junction plakoglobin (JUP):Catenin beta-1 (CTNNB1) complex
14. PLZF (ZBTB16):RARA complex stimulates Junction plakoglobin (JUP):Catenin beta-1 (CTNNB1) complex
15. SALL4 [nucleus] stimulates Junction plakoglobin (JUP):Catenin beta-1 (CTNNB1) complex
16. Grg (Groucho-related repressors) [nucleus] inhibits TCF (TCF3):LEF (LEF1) complex

Genes and proteins (27): JUP, DKK1, MYC, AML1, TCF3, LEF1, PPARD, GSK3B, FZD6, WNT1, RARA, ZBTB16, CCND1, BCL9, RUNX1T1, FLT3, PML, AKT1, CTNNB1, LRP6, APC, CSNK1A1, LRP5, WIF1, AXIN2, SALL4, PYGO1

Diagram labels: Methylation of WIF1 promoter in Leukemia; Absence of Wnt Pathway Activation; Activation of Wnt Pathway; Transcription
Notes on components:
- DKK (DKK1): DKK Not Specified
- TCF (TCF3): TCF Not Specified
- LEF (LEF1): LEF Not Specified
- Frizzled (FZD6): Frizzled Not Specified
- WNT (WNT1): Wnt Not Specified
- AKT (AKT1) {P}: Akt Not Specified
- PYGO (PYGO1): PYGO Not Specified
References:
- Misaghian N et al. (2009) Targeting the leukemic stem cell: the Holy Grail of leukemia therapy. Leukemia. PMID 18800146